MNXR115267: deoxyribonuclease II

Reaction: a 3' phosphooligo-deoxyribonucleotide + a 5'-dephospho-[DNA] = a double stranded DNA + H2O
Not balanced or not checked.
Compounds:
- a 3' phosphooligo-deoxyribonucleotide (MNXM162915; metacycM:3-phosphooligo-deoxyribonucleotides), C5H7O9P2*2, charge -3, SMILES [*]OP(=O)([O-])OC[C@H]1O[C@@H]([*])C[C@@H]1OP(=O)([O-])[O-]
- a 5'-dephospho-[DNA] (MNXM729142; metacycM:5-Dephospho-DNA), C5H8O6P*2, charge -1, SMILES [*]OP(=O)([O-])O[C@H]1C[C@H]([*])O[C@@H]1CO
- a double stranded DNA (MNXM732077; metacycM:Double-Stranded-DNAs), C30H42O38P8*10, charge -8, SMILES [*]OP(=O)([O-])OC[C@H]1O[C@@H]([*])C[C@@H]1OP(=O)([O-])OC[C@H]1O[C@@H]([*])C[C@@H]1OP(=O)([O-])OC[C@H]1O[C@@H]([*])C[C@@H]1OP(=O)([O-])O[*].[*]OP(=O)([O-])OC[C@H]1O[C@@H]([*])C[C@@H]1OP(=O)([O-])OC[C@H]1O[C@@H]([*])C[C@@H]1OP(=O)([O-])OC[C@H]1O[C@@H]([*])C[C@@H]1OP(=O)([O-])O[*]
- H2O (WATER; mnx:WATER), H2O, charge 0, SMILES [H]O[H]
EC numbers: 3.1.22.1 (deoxyribonuclease II)

The same reaction in each source database:
- MetaCyc 3.1.22.1-RXN: a double stranded DNA + H2O => a 3' phosphooligo-deoxyribonucleotide + a 5'-hydroxy-oligo-deoxyribonucleotide
